Organism: Homo sapiens
EC: 2.4.1.41
Location: Golgi apparatus membrane; Single-pass type II membrane protein
General function: Involved in polypeptide N-acetylgalactosaminyltransfera
Specific function: Catalyzes the initial reaction in O-linked oligosaccharide biosynthesis, the transfer of an N-acetyl-D-galactosamine residue to a serine or threonine residue on the protein receptor. Has activity toward EA2 peptide substrate, but has a weak activity toward Muc2 or Muc1b substrates (By similarity).
Domains: Glycos_transf_2 (PF00535), Ricin_B_lectin (PF00652)

Reactions:
UDP-N-acetyl-alpha-D-galactosamine + polypeptide = Uridine 5'-diphosphate + N-acetyl-alpha-D-galactosaminyl-polypeptide (experimental data)
UDP-N-acetyl-D-galactosamine + Protein serine = UDP+Tn antigen (experimental data; R05907)

Associated metabolites:
Calcium; Manganese; Uridine diphosphate-N-acetylgalactosamine; Uridine 5'-diphosphate; Lactosamine; UDP-N-acetyl-alpha-D-galactosamine

Pathways:
Mucin type O-glycan biosynthesis (map00512); protein glycosylation

Gene Ontology:
Biological process: glycosaminoglycan biosynthetic process; O-glycan processing; post-translational protein modification
Cellular component: integral to membrane; Golgi membrane
Molecular function: polypeptide N-acetylgalactosaminyltransferase activity

References:
PMID 15489334, PMID 16959974, PMID 10545594, PMID 11181995

Protein: Polypeptide N-acetylgalactosaminyltransferase 5 (gene GALNT5, UniProt Q7Z7M9, HMDBP01009, locus 2q24.1); also called GalNAc-T5, Polypeptide GalNAc transferase 5, Protein-UDP acetylgalactosaminyltransferase 5, UDP-GalNAc:polypeptide N-acetylgalactosaminyltransferase 5, pp-GaNTase 5, SubName: cDNA FLJ75131, highly similar to Homo sapiens UDP-N-acetyl-alpha-D-galactosamine:polypeptide N-acetylgalactosaminyltransferase 5 (GalNAc-T5) (GALNT5), mRNA